GINsim logical model, repository sybila/biodivine-boolean-models: MAPK_red1_19june2013 (part 3 of 5)

Model Generated by GINsim on 21 June 2013 12:42:26 CEST, by removing the following nodes: MEK1_2, PLCG, AP1, GAB1, TGFBR, ATF2, GRB2, MDM2, SOS, ATM, p21, PDK1, p38, TAOK, PPP2CA, BCL2, RSK, JNK, ELK1, SPRY, FOXO3, MTK1, RAS, MYC, RAF, p70, CREB, MAX, JUN, SMAD, MAP3K1_3, DUSP1, PKC, GADD45, FOS, TAK1

Logical model representing MAPK cascades activation following EGFR, FGFR3, TGFBR and DNA damage stimuli.
Proliferation, Apoptosis and Growth arrest outputs (in blue) provide a readout of the contributions of the three main MAPK pathways (ERK, p38, JNK) to cell fate decision.
Input signals are emphasised in pink, whereas the reference MAPK are emphasised in lila.

K}; level 1 if active inputs are exactly {EGFR, AKT, DNA_damage, p53, ERK}; level 1 if active inputs are exactly {EGFR, AKT, MSK, DNA_damage, p53, ERK}; level 1 if active inputs are exactly {FRS2, DNA_damage, p53, ERK}; level 1 if active inputs are exactly {FRS2, MSK, DNA_damage, p53, ERK}; level 1 if active inputs are exactly {FRS2, AKT, DNA_damage, p53, ERK}; level 1 if active inputs are exactly {FRS2, AKT, MSK, DNA_damage, p53, ERK}; level 1 if active inputs are exactly {FRS2, EGFR, DNA_damage, p53, ERK}; level 1 if active inputs are exactly {FRS2, EGFR, MSK, DNA_damage, p53, ERK}; level 1 if active inputs are exactly {FRS2, EGFR, AKT, DNA_damage, p53, ERK}; level 1 if active inputs are exactly {FRS2, EGFR, AKT, MSK, DNA_damage, p53, ERK}; level 1 if active inputs are exactly {p14, DNA_damage, p53, ERK}; level 1 if active inputs are exactly {p14, MSK, DNA_damage, p53, ERK}; level 1 if active inputs are exactly {p14, AKT, DNA_damage, p53, ERK}; level 1 if active inputs are exactly {p14, AKT, MSK, DNA_damage, p53, ERK}; level 1 if active inputs are exactly {p14, EGFR, DNA_damage, p53, ERK}; level 1 if active inputs are exactly {p14, EGFR, MSK, DNA_damage, p53, ERK}; level 1 if active inputs are exactly {p14, EGFR, AKT, DNA_damage, p53, ERK}; level 1 if active inputs are exactly {p14, EGFR, AKT, MSK, DNA_damage, p53, ERK}; level 1 if active inputs are exactly {p14, FRS2, DNA_damage, p53, ERK}; level 1 if active inputs are exactly {p14, FRS2, MSK, DNA_damage, p53, ERK}; level 1 if active inputs are exactly {p14, FRS2, AKT, DNA_damage, p53, ERK}; level 1 if active inputs are exactly {p14, FRS2, AKT, MSK, DNA_damage, p53, ERK}; level 1 if active inputs are exactly {p14, FRS2, EGFR, DNA_damage, p53, ERK}; level 1 if active inputs are exactly {p14, FRS2, EGFR, MSK, DNA_damage, p53, ERK}; level 1 if active inputs are exactly {p14, FRS2, EGFR, AKT, DNA_damage, p53, ERK}; level 1 if active inputs are exactly {p14, FRS2, EGFR, AKT, MSK, DNA_damage, p53, ERK}; level 1 if active inputs are exactly {FGFR3, DNA_damage, p53, ERK}; level 1 if active inputs are exactly {FGFR3, MSK, DNA_damage, p53, ERK}; level 1 if active inputs are exactly {FGFR3, AKT, DNA_damage, p53, ERK}; level 1 if active inputs are exactly {FGFR3, AKT, MSK, DNA_damage, p53, ERK}; level 1 if active inputs are exactly {FGFR3, EGFR, DNA_damage, p53, ERK}; level 1 if active inputs are exactly {FGFR3, EGFR, MSK, DNA_damage, p53, ERK}; level 1 if active inputs are exactly {FGFR3, EGFR, AKT, DNA_damage, p53, ERK}; level 1 if active inputs are exactly {FGFR3, EGFR, AKT, MSK, DNA_damage, p53, ERK}; level 1 if active inputs are exactly {FGFR3, FRS2, DNA_damage, p53, ERK}; level 1 if active inputs are exactly {FGFR3, FRS2, MSK, DNA_damage, p53, ERK}; level 1 if active inputs are exactly {FGFR3, FRS2, AKT, DNA_damage, p53, ERK}; level 1 if active inputs are exactly {FGFR3, FRS2, AKT, MSK, DNA_damage, p53, ERK}; level 1 if active inputs are exactly {FGFR3, FRS2, EGFR, DNA_damage, p53, ERK}; level 1 if active inputs are exactly {FGFR3, FRS2, EGFR, MSK, DNA_damage, p53, ERK}; level 1 if active inputs are exactly {FGFR3, FRS2, EGFR, AKT, DNA_damage, p53, ERK}; level 1 if active inputs are exactly {FGFR3, FRS2, EGFR, AKT, MSK, DNA_damage, p53, ERK}; level 1 if active inputs are exactly {FGFR3, p14, DNA_damage, p53, ERK}; level 1 if active inputs are exactly {FGFR3, p14, MSK, DNA_damage, p53, ERK}; level 1 if active inputs are exactly {FGFR3, p14, AKT, DNA_damage, p53, ERK}; level 1 if active inputs are exactly {FGFR3, p14, AKT, MSK, DNA_damage, p53, ERK}; level 1 if active inputs are exactly {FGFR3, p14, EGFR, DNA_damage, p53, ERK}; level 1 if active inputs are exactly {FGFR3, p14, EGFR, MSK, DNA_damage, p53, ERK}; level 1 if active inputs are exactly {FGFR3, p14, EGFR, AKT, DNA_damage, p53, ERK}; level 1 if active inputs are exactly {FGFR3, p14, EGFR, AKT, MSK, DNA_damage, p53, ERK}; level 1 if active inputs are exactly {FGFR3, p14, FRS2, DNA_damage, p53, ERK}; level 1 if active inputs are exactly {FGFR3, p14, FRS2, MSK, DNA_damage, p53, ERK}; level 1 if active inputs are exactly {FGFR3, p14, FRS2, AKT, DNA_damage, p53, ERK}; level 1 if active inputs are exactly {FGFR3, p14, FRS2, AKT, MSK, DNA_damage, p53, ERK}; level 1 if active inputs are exactly {FGFR3, p14, FRS2, EGFR, DNA_damage, p53, ERK}; level 1 if active inputs are exactly {FGFR3, p14, FRS2, EGFR, MSK, DNA_damage, p53, ERK}; level 1 if active inputs are exactly {FGFR3, p14, FRS2, EGFR, AKT, DNA_damage, p53, ERK}; level 1 if active inputs are exactly {FGFR3, p14, FRS2, EGFR, AKT, MSK, DNA_damage, p53, ERK}; level 1 if active inputs are exactly {TGFBR_stimulus}; level 1 if active inputs are exactly {ERK, TGFBR_stimulus}; level 1 if active inputs are exactly {MSK, TGFBR_stimulus}; level 1 if active inputs are exactly {MSK, ERK, TGFBR_stimulus}; level 1 if active inputs are exactly {EGFR, TGFBR_stimulus}; level 1 if active inputs are exactly {EGFR, ERK, TGFBR_stimulus}; level 1 if active inputs are exactly {EGFR, MSK, TGFBR_stimulus}; level 1 if active inputs are exactly {EGFR, MSK, ERK, TGFBR_stimulus}; level 1 if active inputs are exactly {FRS2, TGFBR_stimulus}; level 1 if active inputs are exactly {FRS2, ERK, TGFBR_stimulus}; level 1 if active inputs are exactly {FRS2, MSK, TGFBR_stimulus}; level 1 if active inputs are exactly {FRS2, MSK, ERK, TGFBR_stimulus}; level 1 if active inputs are exactly {FRS2, EGFR, TGFBR_stimulus}; level 1 if active inputs are exactly {FRS2, EGFR, ERK, TGFBR_stimulus}; level 1 if active inputs are exactly {FRS2, EGFR, MSK, TGFBR_stimulus}; level 1 if active inputs are exactly {FRS2, EGFR, MSK, ERK, TGFBR_stimulus}; level 1 if active inputs are exactly {p14, TGFBR_stimulus}; level 1 if active inputs are exactly {p14, ERK, TGFBR_stimulus}; level 1 if active inputs are exactly {p14, MSK, TGFBR_stimulus}; level 1 if active inputs are exactly {p14, MSK, ERK, TGFBR_stimulus}; level 1 if active inputs are exactly {p14, EGFR, TGFBR_stimulus}; level 1 if active inputs are exactly {p14, EGFR, ERK, TGFBR_stimulus}; level 1 if active inputs are exactly {p14, EGFR, MSK, TGFBR_stimulus}; level 1 if active inputs are exactly {p14, EGFR, MSK, ERK, TGFBR_stimulus}; level 1 if active inputs are exactly {p14, FRS2, TGFBR_stimulus}; level 1 if active inputs are exactly {p14, FRS2, ERK, TGFBR_stimulus}; level 1 if active inputs are exactly {p14, FRS2, MSK, TGFBR_stimulus}; level 1 if active inputs are exactly {p14, FRS2, MSK, ERK, TGFBR_stimulus}; level 1 if active inputs are exactly {p14, FRS2, EGFR, TGFBR_stimulus}; level 1 if active inputs are exactly {p14, FRS2, EGFR, ERK, TGFBR_stimulus}; level 1 if active inputs are exactly {p14, FRS2, EGFR, MSK, TGFBR_stimulus}; level 1 if active inputs are exactly {p14, FRS2, EGFR, MSK, ERK, TGFBR_stimulus}; level 1 if active inputs are exactly {FGFR3, TGFBR_stimulus}; level 1 if active inputs are exactly {FGFR3, ERK, TGFBR_stimulus}; level 1 if active inputs are exactly {FGFR3, MSK, TGFBR_stimulus}; level 1 if active inputs are exactly {FGFR3, MSK, ERK, TGFBR_stimulus}; level 1 if active inputs are exactly {FGFR3, EGFR, TGFBR_stimulus}; level 1 if active inputs are exactly {FGFR3, EGFR, ERK, TGFBR_stimulus}; level 1 if active inputs are exactly {FGFR3, EGFR, MSK, TGFBR_stimulus}; level 1 if active inputs are exactly {FGFR3, EGFR, MSK, ERK, TGFBR_stimulus}; level 1 if active inputs are exactly {FGFR3, FRS2, TGFBR_stimulus}; level 1 if active inputs are exactly {FGFR3, FRS2, ERK, TGFBR_stimulus}; level 1 if active inputs are exactly {FGFR3, FRS2, MSK, TGFBR_stimulus}; level 1 if active inputs are exactly {FGFR3, FRS2, MSK, ERK, TGFBR_stimulus}; level 1 if active inputs are exactly {FGFR3, FRS2, EGFR, TGFBR_stimulus}; level 1 if active inputs are exactly {FGFR3, FRS2, EGFR, ERK, TGFBR_stimulus}; level 1 if active inputs are exactly {FGFR3, FRS2, EGFR, MSK, TGFBR_stimulus}; level 1 if active inputs are exactly {FGFR3, FRS2, EGFR, MSK, ERK, TGFBR_stimulus}; level 1 if active inputs are exactly {FGFR3, p14, TGFBR_stimulus}; level 1 if active inputs are exactly {FGFR3, p14, ERK, TGFBR_stimulus}; level 1 if active inputs are exactly {FGFR3, p14, MSK, TGFBR_stimulus}; level 1 if active inputs are exactly {FGFR3, p14, MSK, ERK, TGFBR_stimulus}; level 1 if active inputs are exactly {FGFR3, p14, EGFR, TGFBR_stimulus}; level 1 if active inputs are exactly {FGFR3, p14, EGFR, ERK, TGFBR_stimulus}; level 1 if active inputs are exactly {FGFR3, p14, EGFR, MSK, TGFBR_stimulus}; level 1 if active inputs are exactly {FGFR3, p14, EGFR, MSK, ERK, TGFBR_stimulus}; level 1 if active inputs are exactly {FGFR3, p14, FRS2, TGFBR_stimulus}; level 1 if active inputs are exactly {FGFR3, p14, FRS2, ERK, TGFBR_stimulus}; level 1 if active inputs are exactly {FGFR3, p14, FRS2, MSK, TGFBR_stimulus}; level 1 if active inputs are exactly {FGFR3, p14, FRS2, MSK, ERK, TGFBR_stimulus}; level 1 if active inputs are exactly {FGFR3, p14, FRS2, EGFR, TGFBR_stimulus}; level 1 if active inputs are exactly {FGFR3, p14, FRS2, EGFR, ERK, TGFBR_stimulus}; level 1 if active inputs are exactly {FGFR3, p14, FRS2, EGFR, MSK, TGFBR_stimulus}; level 1 if active inputs are exactly {FGFR3, p14, FRS2, EGFR, MSK, ERK, TGFBR_stimulus}; level 1 if active inputs are exactly {p14, AKT, TGFBR_stimulus}; level 1 if active inputs are exactly {p14, AKT, ERK, TGFBR_stimulus}; level 1 if active inputs are exactly {p14, AKT, MSK, TGFBR_stimulus}; level 1 if active inputs are exactly {p14, AKT, MSK, ERK, TGFBR_stimulus}; level 1 if active inputs are exactly {p14, EGFR, AKT, TGFBR_stimulus}; level 1 if active inputs are exactly {p14, EGFR, AKT, ERK, TGFBR_stimulus}; level 1 if active inputs are exactly {p14, EGFR, AKT, MSK, TGFBR_stimulus}; level 1 if active inputs are exactly {p14, EGFR, AKT, MSK, ERK, TGFBR_stimulus}; level 1 if active inputs are exactly {p14, FRS2, AKT, TGFBR_stimulus}; level 1 if active inputs are exactly {p14, FRS2, AKT, ERK, TGFBR_stimulus}; level 1 if active inputs are exactly {p14, FRS2, AKT, MSK, TGFBR_stimulus}; level 1 if active inputs are exactly {p14, FRS2, AKT, MSK, ERK, TGFBR_stimulus}; level 1 if active inputs are exactly {p14, FRS2, EGFR, AKT, TGFBR_stimulus}; level 1 if active inputs are exactly {p14, FRS2, EGFR, AKT, ERK, TGFBR_stimulus}; level 1 if active inputs are exactly {p14, FRS2, EGFR, AKT, MSK, TGFBR_stimulus}; level 1 if active inputs are exactly {p14, FRS2, EGFR, AKT, MSK, ERK, TGFBR_stimulus}; level 1 if active inputs are exactly {FGFR3, p14, AKT, TGFBR_stimulus}; level 1 if active inputs are exactly {FGFR3, p14, AKT, ERK, TGFBR_stimulus}; level 1 if active inputs are exactly {FGFR3, p14, AKT, MSK, TGFBR_stimulus}; level 1 if active inputs are exactly {FGFR3, p14, AKT, MSK, ERK, TGFBR_stimulus}; level 1 if active inputs are exactly {FGFR3, p14, EGFR, AKT, TGFBR_stimulus}; level 1 if active inputs are exactly {FGFR3, p14, EGFR, AKT, ERK, TGFBR_stimulus}; level 1 if active inputs are exactly {FGFR3, p14, EGFR, AKT, MSK, TGFBR_stimulus}; level 1 if active inputs are exactly {FGFR3, p14, EGFR, AKT, MSK, ERK, TGFBR_stimulus}; level 1 if active inputs are exactly {FGFR3, p14, FRS2, AKT, TGFBR_stimulus}; level 1 if active inputs are exactly {FGFR3, p14, FRS2, AKT, ERK, TGFBR_stimulus}; level 1 if active inputs are exactly {FGFR3, p14, FRS2, AKT, MSK, TGFBR_stimulus}; level 1 if active inputs are exactly {FGFR3, p14, FRS2, AKT, MSK, ERK, TGFBR_stimulus}; level 1 if active inputs are exactly {FGFR3, p14, FRS2, EGFR, AKT, TGFBR_stimulus}; level 1 if active inputs are exactly {FGFR3, p14, FRS2, EGFR, AKT, ERK, TGFBR_stimulus}; level 1 if active inputs are exactly {FGFR3, p14, FRS2, EGFR, AKT, MSK, TGFBR_stimulus}; level 1 if active inputs are exactly {FGFR3, p14, FRS2, EGFR, AKT, MSK, ERK, TGFBR_stimulus}; level 1 if active inputs are exactly {p14, p53, TGFBR_stimulus}; level 1 if active inputs are exactly {p14, p53, ERK, TGFBR_stimulus}; level 1 if active inputs are exactly {p14, MSK, p53, TGFBR_stimulus}; level 1 if active inputs are exactly {p14, MSK, p53, ERK, TGFBR_stimulus}; level 1 if active inputs are exactly {p14, AKT, p53, TGFBR_stimulus}; level 1 if active inputs are exactly {p14, AKT, p53, ERK, TGFBR_stimulus}; level 1 if active inputs are exactly {p14, AKT, MSK, p53, TGFBR_stimulus}; level 1 if active inputs are exactly {p14, AKT, MSK, p53, ERK, TGFBR_stimulus}; level 1 if active inputs are exactly {p14, EGFR, p53, TGFBR_stimulus}; level 1 if active inputs are exactly {p14, EGFR, p53, ERK, TGFBR_stimulus}; level 1 if active inputs are exactly {p14, EGFR, MSK, p53, TGFBR_stimulus}; level 1 if active inputs are exactly {p14, EGFR, MSK, p53, ERK, TGFBR_stimulus}; level 1 if active inputs are exactly {p14, EGFR, AKT, p53, TGFBR_stimulus}; level 1 if active inputs are exactly {p14, EGFR, AKT, p53, ERK, TGFBR_stimulus}; level 1 if active inputs are exactly {p14, EGFR, AKT, MSK, p53, TGFBR_stimulus}; level 1 if active inputs are exactly {p14, EGFR, AKT, MSK, p53, ERK, TGFBR_stimulus}; level 1 if active inputs are exactly {p14, FRS2, p53, TGFBR_stimulus}; level 1 if active inputs are exactly {p14, FRS2, p53, ERK, TGFBR_stimulus}; level 1 if active inputs are exactly {p14, FRS2, MSK, p53, TGFBR_stimulus}; level 1 if active inputs are exactly {p14, FRS2, MSK, p53, ERK, TGFBR_stimulus}; level 1 if active inputs are exactly {p14, FRS2, AKT, p53, TGFBR_stimulus}; level 1 if active inputs are exactly {p14, FRS2, AKT, p53, ERK, TGFBR_stimulus}; level 1 if active inputs are exactly {p14, FRS2, AKT, MSK, p53, TGFBR_stimulus}; level 1 if active inputs are exactly {p14, FRS2, AKT, MSK, p53, ERK, TGFBR_stimulus}; level 1 if active inputs are exactly {p14, FRS2, EGFR, p53, TGFBR_stimulus}; level 1 if active inputs are exactly {p14, FRS2, EGFR, p53, ERK, TGFBR_stimulus}; level 1 if active inputs are exactly {p14, FRS2, EGFR, MSK, p53, TGFBR_stimulus}; level 1 if active inputs are exactly {p14, FRS2, EGFR, MSK, p53, ERK, TGFBR_stimulus}; level 1 if active inputs are exactly {p14, FRS2, EGFR, AKT, p53, TGFBR_stimulus}; level 1 if active inputs are exactly {p14, FRS2, EGFR, AKT, p53, ERK, TGFBR_stimulus}; level 1 if active inputs are exactly {p14, FRS2, EGFR, AKT, MSK, p53, TGFBR_stimulus}; level 1 if active inputs are exactly {p14, FRS2, EGFR, AKT, MSK, p53, ERK, TGFBR_stimulus}; level 1 if active inputs are exactly {FGFR3, p14, p53, TGFBR_stimulus}; level 1 if active inputs are exactly {FGFR3, p14, p53, ERK, TGFBR_stimulus}; level 1 if active inputs are exactly {FGFR3, p14, MSK, p53, TGFBR_stimulus}; level 1 if active inputs are exactly {FGFR3, p14, MSK, p53, ERK, TGFBR_stimulus}; level 1 if active inputs are exactly {FGFR3, p14, AKT, p53, TGFBR_stimulus}; level 1 if active inputs are exactly {FGFR3, p14, AKT, p53, ERK, TGFBR_stimulus}; level 1 if active inputs are exactly {FGFR3, p14, AKT, MSK, p53, TGFBR_stimulus}; level 1 if active inputs are exactly {FGFR3, p14, AKT, MSK, p53, ERK, TGFBR_stimulus}; level 1 if active inputs are exactly {FGFR3, p14, EGFR, p53, TGFBR_stimulus}; level 1 if active inputs are exactly {FGFR3, p14, EGFR, p53, ERK, TGFBR_stimulus}; level 1 if active inputs are exactly {FGFR3, p14, EGFR, MSK, p53, TGFBR_stimulus}; level 1 if active inputs are exactly {FGFR3, p14, EGFR, MSK, p53, ERK, TGFBR_stimulus}; level 1 if active inputs are exactly {FGFR3, p14, EGFR, AKT, p53, TGFBR_stimulus}; level 1 if active inputs are exactly {FGFR3, p14, EGFR, AKT, p53, ERK, TGFBR_stimulus}; level 1 if active inputs are exactly {FGFR3, p14, EGFR, AKT, MSK, p53, TGFBR_stimulus}; level 1 if active inputs are exactly {FGFR3, p14, EGFR, AKT, MSK, p53, ERK, TGFBR_stimulus}; level 1 if active inputs are exactly {FGFR3, p14, FRS2, p53, TGFBR_stimulus}; level 1 if active inputs are exactly {FGFR3, p14, FRS2, p53, ERK, TGFBR_stimulus}; level 1 if active inputs are exactly {FGFR3, p14, FRS2, MSK, p53, TGFBR_stimulus}; level 1 if active inputs are exactly {FGFR3, p14, FRS2, MSK, p53, ERK, TGFBR_stimulus}; level 1 if active inputs are exactly {FGFR3, p14, FRS2, AKT, p53, TGFBR_stimulus}; level 1 if active inputs are exactly {FGFR3, p14, FRS2, AKT, p53, ERK, TGFBR_stimulus}; level 1 if active inputs are exactly {FGFR3, p14, FRS2, AKT, MSK, p53, TGFBR_stimulus}; level 1 if active inputs are exactly {FGFR3, p14, FRS2, AKT, MSK, p53, ERK, TGFBR_stimulus}; level 1 if active inputs are exactly {FGFR3, p14, FRS2, EGFR, p53, TGFBR_stimulus}; level 1 if active inputs are exactly {FGFR3, p14, FRS2, EGFR, p53, ERK, TGFBR_stimulus}; level 1 if active inputs are exactly {FGFR3, p14, FRS2, EGFR, MSK, p53, TGFBR_stimulus}; level 1 if active inputs are exactly {FGFR3, p14, FRS2, EGFR, MSK, p53, ERK, TGFBR_stimulus}; level 1 if active inputs are exactly {FGFR3, p14, FRS2, EGFR, AKT, p53, TGFBR_stimulus}; level 1 if active inputs are exactly {FGFR3, p14, FRS2, EGFR, AKT, p53, ERK, TGFBR_stimulus}; level 1 if active inputs are exactly {FGFR3, p14, FRS2, EGFR, AKT, MSK, p53, TGFBR_stimulus}; level 1 if active inputs are exactly {FGFR3, p14, FRS2, EGFR, AKT, MSK, p53, ERK, TGFBR_stimulus}; level 1 if active inputs are exactly {DNA_damage, TGFBR_stimulus}; level 1 if active inputs are exactly {DNA_damage, ERK, TGFBR_stimulus}; level 1 if active inputs are exactly {DNA_damage, p53, TGFBR_stimulus}; level 1 if active inputs are exactly {DNA_damage, p53, ERK, TGFBR_stimulus}; level 1 if active inputs are exactly {MSK, DNA_damage, TGFBR_stimulus}; level 1 if active inputs are exactly {MSK, DNA_damage, ERK, TGFBR_stimulus}; level 1 if active inputs are exactly {MSK, DNA_damage, p53, TGFBR_stimulus}; level 1 if active inputs are exactly {MSK, DNA_damage, p53, ERK, TGFBR_stimulus}; level 1 if active inputs are exactly {AKT, DNA_damage, TGFBR_stimulus}; level 1 if active inputs are exactly {AKT, DNA_damage, ERK, TGFBR_stimulus}; level 1 if active inputs are exactly {AKT, DNA_damage, p53, TGFBR_stimulus}; level 1 if active inputs are exactly {AKT, DNA_damage, p53, ERK, TGFBR_stimulus}; level 1 if active inputs are exactly {AKT, MSK, DNA_damage, TGFBR_stimulus}; level 1 if active inputs are exactly {AKT, MSK, DNA_damage, ERK, TGFBR_stimulus}; level 1 if active inputs are exactly {AKT, MSK, DNA_damage, p53, TGFBR_stimulus}; level 1 if active inputs are exactly {AKT, MSK, DNA_damage, p53, ERK, TGFBR_stimulus}; level 1 if active inputs are exactly {EGFR, DNA_damage, TGFBR_stimulus}; level 1 if active inputs are exactly {EGFR, DNA_damage, ERK, TGFBR_stimulus}; level 1 if active inputs are exactly {EGFR, DNA_damage, p53, TGFBR_stimulus}; level 1 if active inputs are exactly {EGFR, DNA_damage, p53, ERK, TGFBR_stimulus}; level 1 if active inputs are exactly {EGFR, MSK, DNA_damage, TGFBR_stimulus}; level 1 if active inputs are exactly {EGFR, MSK, DNA_damage, ERK, TGFBR_stimulus}; level 1 if active inputs are exactly {EGFR, MSK, DNA_damage, p53, TGFBR_stimulus}; level 1 if active inputs are exactly {EGFR, MSK, DNA_damage, p53, ERK, TGFBR_stimulus}; level 1 if active inputs are exactly {EGFR, AKT, DNA_damage, TGFBR_stimulus}; level 1 if active inputs are exactly {EGFR, AKT, DNA_damage, ERK, TGFBR_stimulus}; level 1 if active inputs are exactly {EGFR, AKT, DNA_damage, p53, TGFBR_stimulus}; level 1 if active inputs are exactly {EGFR, AKT, DNA_damage, p53, ERK, TGFBR_stimulus}; level 1 if active inputs are exactly {EGFR, AKT, MSK, DNA_damage, TGFBR_stimulus}; level 1 if active inputs are exactly {EGFR, AKT, MSK, DNA_damage, ERK, TGFBR_stimulus}; level 1 if active inputs are exactly {EGFR, AKT, MSK, DNA_damage, p53, TGFBR_stimulus}; level 1 if active inputs are exactly {EGFR, AKT, MSK, DNA_damage, p53, ERK, TGFBR_stimulus}; level 1 if active inputs are exactly {FRS2, DNA_damage, TGFBR_stimulus}; level 1 if active inputs are exactly {FRS2, DNA_damage, ERK, TGFBR_stimulus}; level 1 if active inputs are exactly {FRS2, DNA_damage, p53, TGFBR_stimulus}; level 1 if active inputs are exactly {FRS2, DNA_damage, p53, ERK, TGFBR_stimulus}; level 1 if active inputs are exactly {FRS2, MSK, DNA_damage, TGFBR_stimulus}; level 1 if active inputs are exactly {FRS2, MSK, DNA_dama